# 7SK RNP complex

Organism: Homo sapiens
Source: CORUM
Cell line: HeLa cells
Purification: coimmunoprecipitation
Reference: PMID 18483487

The CDK9-CCNT1-HEXIM1-LARP7 complex regulates not only viral but also cellular POLII class genes through the 7SK P-TEFb system.

Subunits (4):
- HEXIM1 (HEXIM P-TEFb complex subunit 1): Protein HEXIM1
- LARP7 (La ribonucleoprotein 7, transcriptional regulator): La-related protein 7
- CDK9 (cyclin dependent kinase 9): Cyclin-dependent kinase 9
- CCNT1 (cyclin T1): Cyclin-T1

Synonyms: CDK9-CCNT1-HEXIM1-LARP7 complex
Functions: negative regulation of DNA-templated transcription
